MNXR180514: Lumped Orotate Synthesis

Reaction: 2 H(+) + 2 N-carbamoyl-L-aspartate + O2 = 2 orotate + 4 H2O
Mass and charge balanced.
Compounds:
- H(+) (MNXM1; mnx:PROTON), H, charge 1, SMILES [H+]
- N-carbamoyl-L-aspartate (MNXM465; chebi:32814), C5H6N2O5, charge -2, SMILES NC(=O)N[C@@H](CC(=O)[O-])C(=O)[O-]
- O2 (MNXM735438; chebi:15379), O2, charge 0, SMILES O=O
- orotate (MNXM235; chebi:30839), C5H3N2O4, charge -1, SMILES O=C1C=C(C(=O)[O-])NC(=O)N1
- H2O (WATER; mnx:WATER), H2O, charge 0, SMILES [H]O[H]
EC numbers: 1.3.3.1 (Transferred entry: 1.3.98.1); 3.5.2.3 (dihydroorotase)

The same reaction in each source database:
- ModelSEED rxn34028 (Lumped Orotate Synthesis; JM_Cre_431): 0.5 O2 + H+ + N-Carbamoyl-L-aspartate = 2 H2O + Orotate
